Glycolysis in Geobacillus sp. (strain WCH70)

Class: Carbohydrate degradation

Sub-pathway: D-glyceraldehyde 3-phosphate and glycerone phosphate from D-glucose
Step 3 of 4: ATP-dependent 6-phosphofructokinase, gene pfkA (GWCH70_2686), UniProt C5D663, EC 2.7.1.11
  beta-D-fructose 6-phosphate + ATP = beta-D-fructose 1,6-bisphosphate + ADP + H(+) [RHEA:16109]
  Cofactors: Mg(2+)
  Regulation: Allosterically activated by ADP and other diphosphonucleosides, and allosterically inhibited by phosphoenolpyruvate.
  Location: Cytoplasm
  Evidence for the pathway: by sequence model

Sub-pathway: pyruvate from D-glyceraldehyde 3-phosphate
Step 2 of 5: Phosphoglycerate kinase, gene pgk (GWCH70_2961), UniProt C5D7M4, EC 2.7.2.3
  (2R)-3-phosphoglycerate + ATP = (2R)-3-phospho-glyceroyl phosphate + ADP [RHEA:14801]
  Location: Cytoplasm
  Evidence for the pathway: by sequence model
Step 4 of 5: Enolase, gene eno (GWCH70_2958), UniProt C5D7M1, EC 4.2.1.11
  (2R)-2-phosphoglycerate = phosphoenolpyruvate + H2O [RHEA:10164]
  Cofactors: Mg(2+)
  Location: Cytoplasm. Secreted. Cell surface
  Evidence for the pathway: by sequence model
